iLJ478: tRNA Metabolism
Organism: Thermotoga maritima MSB8
22 reactions and 24 genes.

1. Cysteinyl-tRNA synthetase, EC 6.1.1.16, 6.1.1.15
   ATP + L-Cysteine + TRNA(Cys) => AMP + L-Cysteinyl-tRNA(Cys) + Diphosphate  (cytosol)
   Genes: TM1410 or cysS
   KEGG R03650; MetaNetX MNXR97018

2. Alanyl-tRNA synthetase, EC 6.1.1.7
   L-Alanine + ATP + TRNA(Ala) => L-Alanyl-tRNA(Ala) + AMP + Diphosphate  (cytosol)
   Genes: alaS
   MetaNetX MNXR95701

3. Arginyl-tRNA synthetase, EC 6.1.1.19
   L-Arginine + ATP + TRNA(Arg) <=> AMP + L-Arginyl-tRNA(Arg) + Diphosphate  (cytosol)
   Genes: argS
   KEGG R03646; MetaNetX MNXR95950

4. Aspartyl-tRNA synthetase (Asn), EC 6.1.1.12, 6.1.1.23
   L-Aspartate + ATP + TRNA Asn => AMP + L-Aspartyl-tRNA(Asn) + Diphosphate  (cytosol)
   Genes: aspS
   KEGG R03647; MetaNetX MNXR96102

5. Aspartyl-tRNA(Asn) amidotransferase, EC 6.3.5.6
   L-Aspartyl-tRNA(Asn) + ATP + L-Glutamine + H2O => ADP + L-Asparaginyl-tRNA(Asn) + L-Glutamate + H+ + Phosphate  (cytosol)
   Genes: gatA and gatB and TM0252
   KEGG R04212; MetaNetX MNXR96063

6. Glutamyl-tRNA synthetase, EC 6.1.1.17, 6.1.1.24
   ATP + L-Glutamate + TRNA (Glu) => AMP + L-Glutamyl-tRNA(Glu) + Diphosphate  (cytosol)
   Genes: gltX or gltX
   KEGG R05578; MetaNetX MNXR100295

7. Glutamyl-tRNA synthetase (Gln), EC 6.1.1.24
   ATP + L-Glutamate + TRNA(Gln) => AMP + L-Glutamyl-tRNA(Gln) + Diphosphate  (cytosol)
   Genes: gltX or gltX
   KEGG R03651; MetaNetX MNXR100296

8. Glutamyl-tRNA(Gln) amidotransferase, EC 6.3.5.7
   ATP + L-Glutamine + L-Glutamyl-tRNA(Gln) + H2O => ADP + L-Glutaminyl-tRNA(Gln) + L-Glutamate + H+ + Phosphate  (cytosol)
   Genes: gatA and gatB and TM0252
   KEGG R03905; MetaNetX MNXR100256

9. Aspartyl-tRNA synthetase, EC 6.1.1.12, 6.1.1.23
   L-Aspartate + ATP + TRNA(Asp) => AMP + L-Aspartyl-tRNA(Asp) + Diphosphate  (cytosol)
   Genes: aspS
   KEGG R05577; MetaNetX MNXR96101

10. Glycyl-tRNA synthetase, EC 6.1.1.14
   ATP + Glycine + TRNA(Gly) => AMP + Glycyl-tRNA(Gly) + Diphosphate  (cytosol)
   Genes: glyQ and TM0217
   KEGG R03654; MetaNetX MNXR100365

11. Histidyl-tRNA synthetase, EC 6.1.1.21
   ATP + L-Histidine + TRNA(His) => AMP + L-Histidyl-tRNA(His) + Diphosphate  (cytosol)
   Genes: hisS
   KEGG R03655; MetaNetX MNXR100643

12. Methionyl-tRNA synthetase, EC 6.1.1.10
   ATP + L-Methionine + TRNA(Met) => AMP + L-Methionyl-tRNA (Met) + Diphosphate  (cytosol)
   Genes: TM1085
   KEGG R03659; MetaNetX MNXR101488

13. Methionyl-tRNA formyltransferase, EC 2.1.2.9
   10-Formyltetrahydrofolate + L-Methionyl-tRNA (Met) => N-Formylmethionyl-tRNA + H+ + 5,6,7,8-Tetrahydrofolate  (cytosol)
   Genes: TM0528
   KEGG R03940; MetaNetX MNXR99604

14. Isoleucyl-tRNA synthetase, EC 6.1.1.5
   ATP + L-Isoleucine + TRNA(Ile) => AMP + L-Isoleucyl-tRNA(Ile) + Diphosphate  (cytosol)
   Genes: ileS
   KEGG R03656; MetaNetX MNXR100820

15. Leucyl-tRNA synthetase, EC 6.1.1.4
   ATP + L-Leucine + TRNA(Leu) => AMP + L-Leucyl-tRNA(Leu) + Diphosphate  (cytosol)
   Genes: leuS
   KEGG R03657; MetaNetX MNXR101053

16. Lysyl-tRNA synthetase, EC 6.1.1.6
   ATP + L-Lysine + TRNA(Lys) => AMP + L-Lysine-tRNA (Lys) + Diphosphate  (cytosol)
   Genes: lysS
   KEGG R03658; MetaNetX MNXR101264

17. Phenylalanyl-tRNA synthetase, EC 6.1.1.20
   ATP + L-Phenylalanine + TRNA(Phe) => AMP + L-Phenylalanyl-tRNA(Phe) + Diphosphate  (cytosol)
   Genes: pheS and pheT
   KEGG R03660; MetaNetX MNXR102634

18. Seryl-tRNA synthetase, EC 6.1.1.11
   ATP + L-Serine + TRNA(Ser) => AMP + Diphosphate + L-Seryl-tRNA(Ser)  (cytosol)
   Genes: TM1379
   KEGG R03662; MetaNetX MNXR104350

19. Prolyl-tRNA synthetase, EC 6.1.1.15
   ATP + L-Proline + TRNA(Pro) => AMP + Diphosphate + L-Prolyl-tRNA(Pro)  (cytosol)
   Genes: TM0514
   KEGG R03661; MetaNetX MNXR103208

20. Tryptophanyl-tRNA synthetase, EC 6.1.1.2
   ATP + TRNA(Trp) + L-Tryptophan => AMP + Diphosphate + L-Tryptophanyl-tRNA(Trp)  (cytosol)
   Genes: TM0492
   KEGG R03664; MetaNetX MNXR104948

21. Tyrosyl-tRNA synthetase, EC 6.1.1.1
   ATP + TRNA(Tyr) + L-Tyrosine => AMP + Diphosphate + L-Tyrosyl-tRNA(Tyr)  (cytosol)
   Genes: TM0478
   KEGG R02918; MetaNetX MNXR105001

22. Valyl-tRNA synthetase, EC 6.1.1.9
   ATP + TRNA(Val) + L-Valine => AMP + Diphosphate + L-Valyl-tRNA(Val)  (cytosol)
   Genes: TM1817
   KEGG R03665; MetaNetX MNXR105186